lenperone
Canis lupus familiaris, Comparative Toxicogenomics Database, MeSH C100204

Effects on cell and tissue processes:
- [lenperone co-treated with Glycopyrrolate] results in increased regulation of blood pressure, in Cardiovascular System (PMID 2959181)
